indole-3-acetate activation I

Organism: Arabidopsis thaliana
Source: AraCyc PMN 17

Identifier: PWY-1822
Pathway class: Activation
References: PMID 7792599, 10072397, 15749753, 27063913

Summary:
Supporting evidence for this pathway in Arabidopsis thaliana col: The expected taxonomic range of the pathway includes Arabidopsis thaliana col, and, enzyme(s) that catalyzes one or more of the key reactions in this pathway were predicted in Arabidopsis thaliana col. Summary from MetaCyc: The phytohormone family of auxins regulates many plant biological processes including cell division, elongation, differentiation, root initiation, tropic responses, flowering, fruit ripening, and senescence [PMID 15749753]. Indole-3-acetic acid (IAA) is the most abundant natural plant auxin. In addition to de novo synthesis, IAA can be released from its conjugates. Amide-linked conjugates of IAA have been identified in most plant species. They function in storage, inactivation or inhibition of the growth regulator auxin. In Arabidopsis, the naturally occurring IAA amide conjugates (indol-3-yl)acetyl-L-leucine and (indol-3-yl)acetyl-L-alanine have been reported to be hydrolyzed to release free IAA. The enzymes responsible for the hydrolysis reside in the endoplasmic reticulum [PMID 27063913].

Steps:
1. (indol-3-yl)acetyl-L-leucine + H2O => (indol-3-yl)acetate + L-leucine (EC 3.5.1; RXN-2982)
   enzyme: enzyme, encoded by AT1G51780
   enzyme: jasmonoyl-L amino acid hydrolase ILL4, encoded by ILL4 (AT1G51760); located in endoplasmic reticulum; evidence: PMID 11923288, 10072397, 9342878, 24052260. Note: A gene family of six members of IAA-amino acid hydrolase has been reported in Arabidopsis. Among them, three have been shown, genetically and/or biochemically, to be physiologically relevant to IAA conjugate hydrolysis. In-vitro assay of purified GST-fusion protein of IAR3 indicates it specifically hydrolyzes IAA-ala. The mutant plant has reduced sensitivity to IAA-ala treatment. Arabidopsis thaliana contains seven genes encoding members of the IAA-amino acid hydrolase family (ILL1, ILL2, ILL3, ILL4, ILL5, AT1G44350, and ilr1). A few have been shown, genetically and/or biochemically, to be physiologically relevant to IAA conjugate hydrolysis [PMID 11923288]. The ILL4 gene (also known IAR3) is expressed most strongly in roots, stems, and flowers. It was initially described as a wound- and jasmonate-induced gene, and named Jasmonate Responsive 3 (JR3) [PMID 9342878]. In vitro assay of purified GST-fusion protein indicated it specifically hydrolyzes (indol-3-yl)acetyl-L-alanine [PMID 10072397]. After a homologue of ILL4 from Nicotiana attenuata (named G-55037) was shown to catalyze the hydrolysis of both (indol-3-yl)acetyl-L-alanine and (+)-7-epi-jasmonoyl-L-isoleucine, the activity of ILL4 against jasmonoyl-animo acid conjugates has been tested. The gene was cloned (without its N-terminal signal peptide) with a His tag and expressed in Escherichia coli, and the recombinant protein was purified. As with the Nicotiana attenuata enzyme, ILL4 was shown to efficiently hydrolyze (+)-7-epi-jasmonoyl-L-isoleucine. In addition, the enzyme was shown to hydrolyze the hydroxylated derivative, (+)-7-epi-12-hydroxyjasmonoyl-L-isoleucine, producing cis-tuberonic acid [PMID 24052260].
   enzyme: indole-3-acetyl-leu hydrolase, encoded by ilr1 (AT3G02875); located in endoplasmic reticulum; evidence: PMID 7792599, 11923288. Note: A gene family of six members of IAA-amino acid hydrolase has been reported in Arabidopsis. Among them, three have been shown, genetically and/or biochemically, to be physiologically relevant to IAA conjugate hydrolysis. In-vitro assay of purified GST-fusion protein of ILR1 indicates it efficiently hydrolyzes IAA-leu. The mutant plant has reduced sensitivity to IAA-leu treatment.
2. (indol-3-yl)acetyl-L-alanine + H2O => (indol-3-yl)acetate + L-alanine (EC 3.5.1; RXN-2981)
   enzyme: enzyme, encoded by AT1G51780, AT5G56650
   enzyme: indole-3-acetyl-L-alanine hydrolase, encoded by ILL4 (AT1G51760); located in endoplasmic reticulum; evidence: PMID 11923288, 10072397, 9342878, 24052260. Note: A gene family of six members of IAA-amino acid hydrolase has been reported in Arabidopsis. Among them, three have been shown, genetically and/or biochemically, to be physiologically relevant to IAA conjugate hydrolysis. In-vitro assay of purified GST-fusion protein of IAR3 indicates it specifically hydrolyzes IAA-ala. The mutant plant has reduced sensitivity to IAA-ala treatment. Arabidopsis thaliana contains seven genes encoding members of the IAA-amino acid hydrolase family (ILL1, ILL2, ILL3, ILL4, ILL5, AT1G44350, and ilr1). A few have been shown, genetically and/or biochemically, to be physiologically relevant to IAA conjugate hydrolysis [PMID 11923288]. The ILL4 gene (also known IAR3) is expressed most strongly in roots, stems, and flowers. It was initially described as a wound- and jasmonate-induced gene, and named Jasmonate Responsive 3 (JR3) [PMID 9342878]. In vitro assay of purified GST-fusion protein indicated it specifically hydrolyzes (indol-3-yl)acetyl-L-alanine [PMID 10072397]. After a homologue of ILL4 from Nicotiana attenuata (named G-55037) was shown to catalyze the hydrolysis of both (indol-3-yl)acetyl-L-alanine and (+)-7-epi-jasmonoyl-L-isoleucine, the activity of ILL4 against jasmonoyl-animo acid conjugates has been tested. The gene was cloned (without its N-terminal signal peptide) with a His tag and expressed in Escherichia coli, and the recombinant protein was purified. As with the Nicotiana attenuata enzyme, ILL4 was shown to efficiently hydrolyze (+)-7-epi-jasmonoyl-L-isoleucine. In addition, the enzyme was shown to hydrolyze the hydroxylated derivative, (+)-7-epi-12-hydroxyjasmonoyl-L-isoleucine, producing cis-tuberonic acid [PMID 24052260].
   enzyme: indole-3-acetyl-L-alanine hydrolase, encoded by ILL2 (AT5G56660); located in endoplasmic reticulum; evidence: PMID 11923288. Note: A gene family of six members of IAA-amino acid hydrolase has been reported in Arabidopsis. Among them, three have been shown, genetically and/or biochemically, to be physiologically relevant to IAA conjugate hydrolysis. In-vitro assay of purified GST-fusion protein of ILL2 indicates it most efficiently hydrolyzes IAA-ala.
   enzyme: indole-3-acetyl-L-alanine hydrolase, encoded by AT1G44350; evidence: PMID 11923288, 24052260. Note: Arabidopsis thaliana contains seven genes encoding members of the IAA-amino acid hydrolase family (ILL1, ILL2, ILL3, ILL4, ILL5, ILL6, and ILR1). A few have been shown, genetically and/or biochemically, to be physiologically relevant to IAA conjugate hydrolysis [PMID 11923288]. After a homologue of ILL4 from Nicotiana attenuata (named J1H) was shown to catalyze the hydrolysis of both (indol-3-yl)acetyl-L-alanine and (+)-7-epi-jasmonoyl-L-isoleucine, the activity of ILL4 and the related ILL6 against jasmonoyl-animo acid conjugates was tested [PMID 24052260]. The gene was cloned (without its N-terminal signal peptide) with a His tag and expressed in Escherichia coli, and the recombinant protein was purified. As with the Nicotiana attenuata enzyme, ILL6 was shown to efficiently hydrolyze both (indol-3-yl)acetyl-L-alanine and (+)-7-epi-jasmonoyl-L-isoleucine (although less efficiently than ILL4). In addition, the enzyme was shown to hydrolyze the hydroxylated derivative, (+)-7-epi-12-hydroxyjasmonoyl-L-isoleucine, producing cis-tuberonic acid [PMID 24052260].

Genes (7): ILL5, IAR3, ILR1, ILL2, ILL6, ILL1, ILL3
